Trrap (MGI:MGI:2153272)
GO-CAM causal activity model. Organism: Mus musculus.

Annotated activities:
- Trrap acts causally upstream of or within mitotic cell cycle checkpoint signaling (occurs in early embryonic cell (metazoa); occurs in embryo) [PMID 11544477]
- Trrap acts causally upstream of or within regulation of DNA-templated transcription [PMID 12464179]
- Trrap has transcription coactivator activity [PMID 12464179]
Other statements:
- Trrap (part of histone acetyltransferase complex) [PMID 11544477]
- Trrap (part of transcription regulator complex) [PMID 12464179]